One subsystem of Ankrah2021 - Genome scale metabolic model of Drosophila gut microbe Lactobacillus brevis (BioModels MODEL2002040005), a genome-scale metabolic model of Levilactobacillus brevis: 1 reaction and 1 gene.

1. Glutamyl-tRNA synthetase, EC 6.1.1.17
   ATP + L-Glutamate + tRNA (Glu) => AMP + L-Glutamyl-tRNA(Glu) + Diphosphate  (cytoplasm)
   Genes: LbDm2_0475

Subsystem: Heme Biosynthesis